(3R)-3-hydroxy-lignoceroyl-CoA (cpd24268) in ModelSEED biochemistry

formula C45H78N7O18P3S, charge -4, mass 1133.0; SMILES CCCCCCCCCCCCCCCCCCCCC[C@@H](O)CC(=O)SCCNC(=O)CCNC(=O)[C@H](O)C(C)(C)COP(=O)([O-])OP(=O)([O-])OC[C@H]1O[C@@H](n2cnc3c(N)ncnc32)[C@H](O)[C@@H]1OP(=O)([O-])[O-]; InChIKey QIBKBVRVOFIKLN-YSOWJFSKSA-J

Synonyms: (3R)-3-hydroxylignoceroyl-CoA; (3R)-hydroxytetracosanoyl-CoA; (R)-3-OH-C24:0-CoA(4-); (R)-3-hydroxylignoceroyl-CoA(4-); (R)-3-hydroxylignoceroyl-coenzyme A(4-); (R)-3-hydroxytetracosanoyl-CoA(4-); (R)-3-hydroxytetracosanoyl-coenzyme A(4-); 3'-phosphonatoadenosine 5'-{3-[(3R)-3-hydroxy-4-({3-[(2-{[(3R)-3-hydroxytetracosanoyl]sulfanyl}ethyl)amino]-3-oxopropyl}amino)-2,2-dimethyl-4-oxobutyl] diphosphate}

MetaCyc CPD-14277; ChEBI 76377

Consumed in:
- (3R)-3-hydroxy-lignoceroyl-CoA <=> H2O + (2E)-lignocerenoyl-CoA (rxn22099, EC 4.2.1.-, 4.2.1.119)
- NADP + (3R)-3-hydroxy-lignoceroyl-CoA <=> NADPH + H+ + 3-oxo-lignoceroyl-CoA (rxn23535, EC 1.1.1.-)